Organism: Homo sapiens
Source: CollecTRI2
Regulator class: other regulator or complex
Content: signed links from curated resources and from text mining of abstracts (ExTRI2); counts in brackets are statements of an increase or a decrease

Activated targets (2):
- ICAM1 (intercellular adhesion molecule 1): GOA
- SOCS5 (suppressor of cytokine signaling 5): GOA; PMID 24255059

Regulator: LDLR (low density lipoprotein receptor)
